Organism: Saccharolobus solfataricus (strain ATCC 35092 / DSM 1617 / JCM 11322 / P2) (Sulfolobus solfataricus)

Member: Flavin-dependent thymidylate synthase, gene thyX (SSO0321), UniProt Q980H6, EC 2.1.1.148
  dUMP + (6R)-5,10-methylene-5,6,7,8-tetrahydrofolate + NADPH + H(+) = dTMP + (6S)-5,6,7,8-tetrahydrofolate + NADP(+) [RHEA:29043]
  Cofactors: FAD
  Function: Catalyzes the reductive methylation of 2'-deoxyuridine-5'-monophosphate (dUMP) to 2'-deoxythymidine-5'-monophosphate (dTMP) while utilizing 5,10-methylenetetrahydrofolate (mTHF) as the methyl donor, and NADPH and FADH(2) as the reductant.
  Evidence for the pathway: by sequence model

Pathway: dTTP biosynthesis (pyrimidine metabolism) in Saccharolobus solfataricus (strain ATCC 35092 / DSM 1617 / JCM 11322 / P2) (Sulfolobus solfataricus).
